prephenate:NAD+ oxidoreductase(decarboxylating)
KEGG reaction R01728

Equation
Prephenate + NAD+ <=> 3-(4-Hydroxyphenyl)pyruvate + CO2 + NADH + H+

Compounds
NAD+ (C00003, C21H28N7O14P2)
NADH (C00004, C21H29N7O14P2)
CO2 (C00011, CO2)
H+ (C00080, H)
Prephenate (C00254, C10H10O6)
3-(4-Hydroxyphenyl)pyruvate (C01179, C9H8O4)

Substrate-product pairs
NAD+ / NADH (RC00001)
Prephenate / 3-(4-Hydroxyphenyl)pyruvate (RC00125)

Pathways
Phenylalanine, tyrosine and tryptophan biosynthesis (map00400)
Novobiocin biosynthesis (map00401)
Metabolic pathways (map01100)
Biosynthesis of secondary metabolites (map01110)
Biosynthesis of amino acids (map01230)

Modules
Tyrosine biosynthesis, chorismate => HPP => tyrosine (M00025)

Enzymes
prephenate dehydrogenase (EC 1.3.1.12)

Orthologs
cyclohexadieny/prephenate dehydrogenase (tyrC, K00220)
prephenate dehydrogenase (tyrA2, K04517)
chorismate mutase / prephenate dehydrogenase (tyrA, K14187): E. coli tyrA
cyclohexadieny/prephenate dehydrogenase / 3-phosphoshikimate 1-carboxyvinyltransferase (K24018)

Cross-references
RHEA: 13872
